MNXR163599: S-adenosyl-L-methionine:adenine in mRNA methyltransferase

Reaction: Adenine in mRNA (MNXM1089000) + S-adenosyl-L-methionine (MNXM1363767) = N6-Methyladenine in mRNA (MNXM1089001) + S-adenosyl-L-homocysteine (MNXM1102167) + H(+) (MNXM1)
Mass and charge balanced.
Compounds:
- Adenine in mRNA (MNXM1089000; keggC:C21844), C20H30N5O19P3*2, charge 0, SMILES [*][C@@H]1O[C@H](COP(=O)(O)O[C@H]2[C@@H](O)[C@H](N3C=NC4=C(N)N=CN=C43)O[C@@H]2COP(=O)(O)O[C@H]2[C@@H](O)[C@H]([*])O[C@@H]2COP(=O)(O)O)[C@@H](O)[C@H]1O
- S-adenosyl-L-methionine (MNXM1363767; chebi:59789), C15H23N6O5S, charge 1, SMILES C[S+](CC[C@H]([NH3+])C(=O)[O-])C[C@H]1O[C@@H](N2C=NC3=C2N=CN=C3N)[C@H](O)[C@@H]1O
- N6-Methyladenine in mRNA (MNXM1089001; keggC:C21845), C21H32N5O19P3*2, charge 0, SMILES [*][C@@H]1O[C@H](COP(=O)(O)O[C@H]2[C@@H](O)[C@H](N3C=NC4=C(NC)N=CN=C43)O[C@@H]2COP(=O)(O)O[C@H]2[C@@H](O)[C@H]([*])O[C@@H]2COP(=O)(O)O)[C@@H](O)[C@H]1O
- S-adenosyl-L-homocysteine (MNXM1102167; chebi:57856), C14H20N6O5S, charge 0, SMILES NC1=NC=NC2=C1N=CN2[C@@H]1O[C@H](CSCC[C@H]([NH3+])C(=O)[O-])[C@@H](O)[C@H]1O
- H(+) (MNXM1; mnx:PROTON), H, charge 1, SMILES [H+]
EC numbers: 2.1.1.348 (mRNA m(6)A methyltransferase)

The same reaction in each source database:
- KEGG R12011 (S-adenosyl-L-methionine:adenine in mRNA methyltransferase): S-Adenosyl-L-methionine + Adenine in mRNA <=> S-Adenosyl-L-homocysteine + N6-Methyladenine in mRNA
